Pathway figure: Simplified scheme of the double-edged role of Akt in tumor development
Paper: Switching Akt: from survival signaling to deadly response. Marek Los, et al. Bioessays. ;31(5):492-495. PMC2954189, F1
Automatic matches of the figure's words to Homo sapiens gene names (unchecked): CDK2, MTOR, MDM2, BAD, CASP9, TSC2

Caption: Simplified scheme of the double-edged role of Akt in tumor development. Moderate or unsustained levels of Akt activity inhibit apoptosis and promote cell growth and angiogenesis through various downstream effectors. Inhibition of caspase-9 and the Bcl-2 protein Bad, or activation of MDM2 and NF-κB prevent apoptosis. In addition, stimulation of amino acid and glucose transporters (Glut), or inhibition of GSK3 and tuberous sclerosis complex-2 (TSC2), along with the modulation of other not-indicated enzymes, exert growth-promoting effects by activating the mTOR pathway and oxidative metabolism. Akt can stimulate angiogenesis by activating endothelial nitric oxide synthase (eNOS) and HIF, which stimulate the expression of endothelial mitogens such as VEGF. Hyperactivation of Akt, in contrast, triggers senescence and apoptotic cell death, thereby preventing tumor progression. These effects involve increased ROS production as well as inhibition of FoxO transcription factors and the subsequent down-regulation of antioxidant enzymes, including sestrin-3, MnSOD, and catalase. Pro-oxidant conditions can activate p53, resulting either in senescence by induction of the Cdk inhibitor p21 or in apoptosis by activation of BH3-only proteins. In addition, the atypical nuclear expression of Akt can induce apoptosis by triggering unscheduled activation of the cell cycle-regulatory kinase Cdk2, either by direct phosphorylation or by induction of p27 degradation. Several interfering pathways and downstream effectors of Akt are omitted for clarity.
